L-threonine biosynthesis

Organism: Escherichia coli K-12 MG1655
Source: EcoCyc 27.1

Identifier: HOMOSER-THRESYN-PWY
Pathway class: Threonine Biosynthesis
Part of: superpathway of L-threonine biosynthesis
Linked pathways: L-threonine -> L-isoleucine biosynthesis I (from threonine); L-homoserine -> L-homoserine biosynthesis
Evidence: experimental
References: PMID 13129211

Summary:
Biosynthesis of threonine from homoserine is accomplished in a two-step pathway involving the phosphorylated intermediate O-phospho-L-homoserine.

The final product of this pathway, threonine, serves as a structural constituent of proteins and feeds into the biosynthetic pathway for isoleucine. The enzymes carrying out both steps in this pathway are regulated at the gene level by threonine- and isoleucine-dependent attenuation, as part of attenuation control of an operon that also includes a gene coding for an enzyme in the upstream pathway of homoserine biosynthesis.

Review: Patte, J.-C., Biosynthesis of Threonine and Lysine, Chapter 32

Reactions in order:
1. L-homoserine + ATP => H+ + O-phospho-L-homoserine + ADP (EC 2.7.1.39; HOMOSERKIN-RXN)
   enzyme: homoserine kinase, encoded by thrB (b0003); cofactors: K+, Mg2+; inhibited by L-homocysteine (competitive), 2-aminobutyrate (competitive), L-homoserine, L-cysteine (competitive), L-threonine (competitive), L-lysine (noncompetitive), 2-chloro-L-alanine (competitive), butanoate, L-arginine, L-histidine, L-isoleucine, isovalerate, L-lysine, L-valine; Km L-homoserine 150 µM, ATP 200 µM; evidence: experimental, PMID 6097184, 4364023, 177283, 8660667, 8973190, 11368768
2. O-phospho-L-homoserine + H2O => phosphate + L-threonine (EC 4.2.3.1; THRESYN-RXN)
   enzyme: threonine synthase, encoded by thrC (b0004); cofactors: pyridoxal 5'-phosphate; inhibited by 4-phospho-hydroxy-L-threonine; Km O-phospho-L-homoserine 500 µM, O-phospho-L-homoserine 310 µM; kcat O-phospho-L-homoserine 7.33 /s; evidence: experimental, PMID 6316258, 6150934, 7907888, 11368768, 7902068. Note: L-threo-3-hydroxy-homoserine phosphate is an inhibitor at concentrations of 5 mM and 2 mM. L-threo-3-hydroxyhomoserine can also be metabolized by ThrB to generate L-threo-3-hydroxy-homoserine phosphate that will then inhibit ThrC [PMID 6150934].  Alternative substrates as well as inhibitors of the enzyme have been evaluated [PMID 7907888].

Genes (2): thrB, thrC
